L-leucine biosynthesis in Prochlorococcus marinus (strain MIT 9515)

Class: Amino-acid biosynthesis

Sub-pathway: L-leucine from 3-methyl-2-oxobutanoate
Step 1 of 4: 2-isopropylmalate synthase, gene leuA (P9515_11561), UniProt A2BX52, EC 2.3.3.13
  3-methyl-2-oxobutanoate + acetyl-CoA + H2O = (2S)-2-isopropylmalate + CoA + H(+) [RHEA:21524]
  Cofactors: Mn(2+)
  Location: Cytoplasm
  Evidence for the pathway: by sequence model
Step 2 of 4: 3-isopropylmalate dehydratase large subunit, gene leuC (P9515_02891), UniProt A2BUN7, EC 4.2.1.33
  (2R,3S)-3-isopropylmalate = (2S)-2-isopropylmalate [RHEA:32287]
  Cofactors: [4Fe-4S] cluster
  Evidence for the pathway: by sequence model
